MNXR184538: lytic starch monooxygenase

Reaction: [(1->4)-beta-D-glucosyl]n-1-(1->4)-D-glucono-1,5-lactone (MNXM163702) + Acceptor (MNXM8975) + H2O (WATER) = a reduced two electron carrier (MNXM36) + O2 (MNXM735438)
Not balanced or not checked.
Compounds:
- [(1->4)-beta-D-glucosyl]n-1-(1->4)-D-glucono-1,5-lactone (MNXM163702; metacycM:Cellulose-D-glucono-1-5-lactone), C24H39O20*, charge 0, SMILES [*][C@H]1[C@H](O)[C@@H](O)[C@H](O[C@H]2[C@H](O)[C@@H](O)[C@H](O[C@H]3[C@H](O)[C@@H](O)[C@H](O[C@H]4[C@H](O)[C@@H](O)C(=O)O[C@@H]4CO)O[C@@H]3CO)O[C@@H]2CO)O[C@@H]1CO
- Acceptor (MNXM8975; keggC:C00028)
- H2O (WATER; mnx:WATER), H2O, charge 0, SMILES [H]O[H]
- a reduced two electron carrier (MNXM36; metacycM:Donor-H2), H4*, charge 0, SMILES [H][*]([H])([H])[H]
- O2 (MNXM735438; chebi:15379), O2, charge 0, SMILES O=O
EC numbers: 1.14.99.55 (lytic starch monooxygenase)

The same reaction in each source database:
- ModelSEED rxn42316: O2 + Donor-H2 = H2O + Acceptor + Cellulose-D-glucono-1-5-lactone
